YDR018C (SGD:S000002425)
Organism: Saccharomyces cerevisiae S288C
Type: Gene Ontology causal activity model

Annotated activities:
- MLG1 has lysophosphatidic acid acyltransferase activity; occurs in mitochondria-associated endoplasmic reticulum membrane contact site; part of phosphatidic acid biosynthetic process [direct assay: PMID 38297966]
- MLG1 acts causally upstream of or within phosphatidylserine acyl-chain remodeling [mutant phenotype: PMID 38297966]
- MLG1 acts causally upstream of or within phosphatidylethanolamine acyl-chain remodeling [mutant phenotype: PMID 38297966]
Other statements:
- MLG1 (located in endoplasmic reticulum) [high throughput direct assay: PMID 26928762]
- MLG1 (located in nucleus) [high throughput direct assay: PMID 24390141]